Measles virus infection
Organism: Homo sapiens. WikiPathways WP4630.
Classified as: epithelial cell; measles; dendritic cell; viral infectious disease; lymphocyte; signaling pathway pertinent to immunity

The measles virus is a single-stranded, negative-sense virus that exclusively infects humans. The measles virus has two surface proteins responsible for binding and fusion to target cells: hemagglutinin (H) and membrane fusion protein (F). Multiple receptors have been identified to bind these surface proteins: CD46, SLAM, Nectin-4 and TLR. The viral proteins P, V and C suppress the innate immune response by inhibiting signaling for both type I IFN induction and JAK/STAT-mediated interferon-stimulated gene (ISG) induction. The virus also causes inhibition of IL-12 expression in dendritic cells, via H proteins on viral particles as well as N proteins from infected cells.

This pathway is based on KEGG.

Protein phosphorylation sites were added based on information from PhosphoSitePlus (R), www.phosphosite.org.

Steps of the pathway:
- IL2 binds JAK1:IL2RA:IL2RB:IL2RG:JAK3 complex
- JAK1:IL2RA:IL2RB:IL2RG:JAK3 complex leads to (STAT3 {P at Tyr705}, STAT5A {P at Tyr694}, STAT5B {P at Tyr699})
- (F, H) binds NECTIN4
- (F, H) binds Lipid Raft
- (F, H) binds (CLEC4M, CD209)
- (F, H) modifies ? [peripheral blood lymphocyte]
- NECTIN4 leads to ? [epithelial cell]
- (CLEC4M, CD209) inhibits IFIH1 [dendritic cell] (dashed line; PMID 25011106)
- (CLEC4M, CD209) inhibits DDX58 (RIGI) [dendritic cell] (dashed line; PMID 25011106)
- IFIH1 [dendritic cell] leads to MAVS [dendritic cell]
- MAVS [dendritic cell] leads to TRAF3 [dendritic cell]
- MAVS [dendritic cell] is converted to (CHUK, IKBKG, IKBKB)
- TRAF3 [dendritic cell] leads to (TBK1, IKBKE)
- (TBK1, IKBKE) leads to IRF3 [dendritic cell]
- IRF3 [dendritic cell] -> (IFNA8, IFNA14, IFNA6, IFNA16, IFNA13, IFNB1, IFNA10, IFNA5, IFNA7, IFNA2, IFNA1, IFNA4, IFNA17, IFNA21) (transcription/translation) (inhibited by C [dendritic cell])
- (CHUK, IKBKG, IKBKB) is converted to NFKB1:NFKBIA:RELA:NFKB2 complex
- NFKB1:NFKBIA:RELA:NFKB2 complex -> (IFNA8, IFNA14, IFNA6, IFNA16, IFNA13, IFNB1, IFNA10, IFNA5, IFNA7, IFNA2, IFNA1, IFNA4, IFNA17, IFNA21) (transcription/translation)
- DDX58 (RIGI) [dendritic cell] leads to MAVS [dendritic cell]
- ? [peripheral blood lymphocyte] inhibits (CCND1, CDK2, CDK4, CDK6, CCND2, CCND3, CCNE1, CCNE2) (dashed line)
- (CCND1, CDK2, CDK4, CDK6, CCND2, CCND3, CCNE1, CCNE2) leads to Cell cycle retardation [peripheral blood lymphocyte] (dashed line)
- H [measles virus] binds CD46 [lymphocyte]
- H [measles virus] binds SLAMF1 [lymphocyte]
- SLAMF1 [lymphocyte] leads to Measles virus entry and replication [lymphocyte] (dashed line)
- H [measles virus] binds (TLR2, TLR4)
- (TLR2, TLR4) leads to MYD88 [lymphocyte] (PPrel; activation)
- MYD88 [lymphocyte] leads to (IRAK1, IRAK4)
- (IRAK1, IRAK4) leads to TRAF6 [lymphocyte]
- TRAF6 [lymphocyte] leads to (TAB2, MAP3K7)
- (TAB2, MAP3K7) leads to IKBKG:IKBKB {P at Ser181}:CHUK complex
- (TAB2, MAP3K7) leads to hsa:5599 hsa:5601 hsa:5602 (MAPK10, MAPK8, MAPK9) (dashed line)
- hsa:5599 hsa:5601 hsa:5602 (MAPK10, MAPK8, MAPK9) leads to hsa:2353 hsa:3725 (JUN, FOS)
- hsa:2353 hsa:3725 (JUN, FOS) -> (IL1A, IL6, IL1B, IL12A, IL12B) (transcription/translation)
- CD28 [t cell] leads to (PIK3CA, PIK3CB, PIK3CD, PIK3R1, PIK3R2, PIK3R3) (dashed line)
- (PIK3CA, PIK3CB, PIK3CD, PIK3R1, PIK3R2, PIK3R3) leads to Inhibition of T-cell proliferation [t cell]
- CBLB [t cell] inhibits (PIK3CA, PIK3CB, PIK3CD, PIK3R1, PIK3R2, PIK3R3)
- CBLB [t cell] leads to [Ubiquitin-mediated proteolysis] [t cell] (inhibited by Lipid Raft)
- FASLG [t cell] binds FAS [dendritic cell] (PMID 10756053)
- FAS [dendritic cell] leads to FADD [dendritic cell]
- FADD [dendritic cell] leads to CASP8 [dendritic cell]
- CASP8 [dendritic cell] leads to BID [dendritic cell]
- CASP8 [dendritic cell] leads to CASP3 [dendritic cell]
- BID [dendritic cell] leads to (BAX, BAK1)
- (BAX, BAK1) leads to CYCS [dendritic cell]
- CYCS [dendritic cell] leads to CASP9 [dendritic cell] (with APAF1 [dendritic cell])
- CASP9 [dendritic cell] leads to CASP3 [dendritic cell]
- CASP3 [dendritic cell] leads to Dendritic cell apoptosis [dendritic cell]
- Dendritic cell apoptosis [dendritic cell] leads to Immunosuppression [dendritic cell]
- LPS binds (TLR2, TLR4)
- (IFNAR1, IFNAR2) leads to (TYK2, JAK1)
- (TYK2, JAK1) leads to (STAT1, STAT2)
- (STAT1, STAT2) leads to IRF9 [lymphocyte]
- IRF9 [lymphocyte] -> (EIF2AK2, OAS1, EIF2AK1, EIF2AK4, ADAR, OAS2, OAS3, MX1, EIF2AK3) (transcription/translation)
- CD46:MSN complex leads to Measles virus entry and replication [lymphocyte] (dashed line)
- H [lymphocyte] binds SLAMF1 [dendritic cell]
- SLAMF1 [dendritic cell] inhibits (IL12A, IL12B)
- (IL12A, IL12B) leads to Supression of inflammatory reactions [dendritic cell] (dashed line)
- RACK1 [lymphocyte] leads to (STAT1, STAT2)
- M [lymphocyte] -- (F, H)
- M [lymphocyte] -- MV genome RNA (N, P, L)
- MV genome RNA (N, P, L) leads to Virus budding (catalysed by (RAB9A, RAB9B); dashed line)
- TRADD [dendritic cell] leads to FADD [dendritic cell]
- Measles virus infection [dendritic cell] leads to FAS [dendritic cell] (dashed line)
- CDKN1B [peripheral blood lymphocyte] inhibits (CCND1, CDK2, CDK4, CDK6, CCND2, CCND3, CCNE1, CCNE2)
- MV RNA [dendritic cell] is converted to (TLR7, TLR9)
- MV RNA [dendritic cell] leads to IFIH1 [dendritic cell]
- MV RNA [dendritic cell] leads to DDX58 (RIGI) [dendritic cell]
- (TLR7, TLR9) leads to MYD88 [dendritic cell]
- MYD88 [dendritic cell] leads to (IRAK1, IRAK4)
- (IRAK1, IRAK4) leads to IRF7 [dendritic cell]
- (CSNK2A2, CSNK2A1, CSNK2A3, CSNK2B) leads to P [lymphocyte]
- P [lymphocyte] leads to TNFAIP3 [lymphocyte]
- TNFAIP3 [lymphocyte] inhibits TRAF6 [lymphocyte]
- N [lymphocyte] leads to N
- N binds FCGR2B [dendritic cell]
- FCGR2B [dendritic cell] inhibits (IL12A, IL12B)
- V [lymphocyte] inhibits (TYK2, JAK1)
- V [lymphocyte] inhibits (STAT1, STAT2)
- P [lymphocyte] inhibits (TYK2, JAK1)
- P [lymphocyte] inhibits (STAT1, STAT2)
- BAD [dendritic cell] inhibits (BCL2, BCL2L1)
- (BCL2, BCL2L1) inhibits (BAX, BAK1)
- C [lymphocyte] inhibits (STAT1, STAT2)
- V [dendritic cell] inhibits IFIH1 [dendritic cell]
- V [dendritic cell] inhibits IRF7 [dendritic cell]
- P [lymphocyte] leads to RCHY1 [lymphocyte]
- RCHY1 [lymphocyte] inhibits TP53 [lymphocyte]
- C [lymphocyte] inhibits (EIF2AK2, EIF2AK1, EIF2AK3, EIF2AK4) (dashed line)
- (EIF2AK2, EIF2AK1, EIF2AK3, EIF2AK4) leads to EIF2S1 [lymphocyte]
- V [lymphocyte] inhibits TP73 [lymphocyte]
- TP73 [lymphocyte] -> BBC3 [lymphocyte] (transcription/translation)
- BBC3 [lymphocyte] leads to Inhibition of cell death [lymphocyte]
- N [dendritic cell] leads to IRF3 [dendritic cell]
- V [dendritic cell] inhibits IRF3 [dendritic cell]
- (HSPA1A, HSPA6, HSPA8, HSPA1L, HSPA1B, HSPA2) -- N [lymphocyte]
- N [lymphocyte] inhibits EIF3H [lymphocyte]
- N [lymphocyte] -- P [lymphocyte] (inhibited by (HSPA1A, HSPA6, HSPA8, HSPA1L, HSPA1B, HSPA2))
- EIF3H [lymphocyte] leads to Inhibited host translation [lymphocyte] (dashed line)
- P [lymphocyte] leads to Virus genome replication [lymphocyte] (dashed line)
- NFKB1:RELA:NFKBIA:NFKBIB complex leads to (NFKBIA {P at Ser36, P at Ser32}, NFKBIB) + NFKB1:RELA complex (catalysed by IKBKG:IKBKB {P at Ser181}:CHUK complex)
- (NFKBIA {P at Ser36, P at Ser32}, NFKBIB) leads to [Ubiquitin-mediated proteolysis] [lymphocyte] (dashed line)
- (V, P, C) inhibits NFKB1:NFKBIA:RELA:NFKB2 complex
- NFKB1:RELA complex -> (IL1A, IL6, IL1B, IL12A, IL12B) (transcription/translation)

Also drawn, without a connecting line: CD3D:CD3E:CD3G complex

Gene products (143): NECTIN4, CSNK2A2, CSNK2A1, EIF2AK2, F, STAT3, IRF7, CDKN1B, TLR7, IFNA8, OAS1, EIF2AK1, HSPA1A, IFNA14, EIF2S1, IFNA6, V, HSPA6, JAK1, IFNA16, EIF2AK3, IRF3, CCND1, IFNA13, HSPA8, IFNB1, TRADD, IFNA10, CSNK2A3, FADD, EIF2AK4, BID, CASP8, FAS, IRF9, CD3D, IFNA5, RCHY1, TNFAIP3, RIGI, CSNK2B, TP53, CD28, CBLB, IFNA7, FASLG, RAB9A, IFNA2, CD46, BBC3, EIF3H, CYCS, P, IFNA1, ADAR, IL2, PIK3CA, CDK2, IL2RA, IL1A, IFNA4, IL6, RACK1, HSPA1L, MAVS, TLR2, SLAMF1, MSN, CLEC4M, CD209, TLR4, TRAF6, TAB2, IRAK1, MAP3K7, IRAK4, MYD88, MAPK10, MAPK8, MAPK9, JUN, FOS, IL1B, IL12A, IL12B, IFIH1, TRAF3, TBK1, IKBKE, C, N, IFNA17, IFNA21, TLR9, CHUK, IKBKG, IKBKB, NFKB1, NFKBIA, RELA, NFKB2, IFNAR1, IFNAR2, TYK2, STAT1, STAT2, OAS2, OAS3, MX1, BAD, BAX, BAK1, BCL2, BCL2L1, APAF1, CASP9, CASP3, H, L, RAB9B, TP73, HSPA1B, HSPA2, CDK4, CDK6, CCND2, CCND3, CCNE1, CCNE2, IL2RB, IL2RG, CD3E, CD3G, JAK3, STAT5A, STAT5B, PIK3CB, PIK3CD, PIK3R1, PIK3R2, PIK3R3, NFKBIB, FCGR2B

Small molecules: LPS (CHEBI:16412)

Linked pathways: RIG-1-like receptor signaling pathway; p53 siganling pathway; Ubiquitin-mediated proteolysis; Cell Cycle
Diagram labels: Measles virus; T cell; Epithelial cell; Escape from innate immune system; Endosome; Peripheral blood lymphocyte; Inhibition of the establishment of an antiviral state; Mitochondria; Dendritic cell; Lymphocyte; Nucleus
Notes on components:
- TRAF6: Original kegg element: gene;53;hsa:7189
- TAB2: Original kegg element: gene;61;hsa:23118
- IRAK1: Original kegg element: gene;41;hsa:3654
- MAP3K7: Original kegg element: gene;37;hsa:6885
- IRAK4: Original kegg element: gene;86;hsa:51135
- MYD88: Original kegg element: gene;8;hsa:4615
- MAPK10: Original kegg element: gene;50;hsa:5599 hsa:5601 hsa:5602
- MAPK8: Original kegg element: gene;50;hsa:5599 hsa:5601 hsa:5602
- MAPK9: Original kegg element: gene;50;hsa:5599 hsa:5601 hsa:5602
- JUN: Original kegg element: gene;35;hsa:2353 hsa:3725
- FOS: Original kegg element: gene;35;hsa:2353 hsa:3725
- TBK1: Original kegg element: gene;52;hsa:29110
- IKBKE: Original kegg element: gene;54;hsa:9641
- CHUK: Original kegg element: gene;42;hsa:1147
- IKBKG: Original kegg element: gene;85;hsa:8517
- IKBKB: Original kegg element: gene;36;hsa:3551
- NFKB1: Original kegg element: gene;10;hsa:4790 hsa:4791 hsa:5970
- NFKBIA: Original kegg element: gene;64;hsa:4792
- RELA: Original kegg element: gene;10;hsa:4790 hsa:4791 hsa:5970
- NFKB2: Original kegg element: gene;10;hsa:4790 hsa:4791 hsa:5970
Literature for components:
- NECTIN4: PMID 22721863
References:
- Mesman AW et al. (2014) Measles virus suppresses RIG-I-like receptor activation in dendritic cells via DC-SIGN-mediated inhibition of PP1 phosphatases. Cell Host Microbe. PMID 25011106
- Susanne Rauch et al. (2007) Viruses, lipid rafts and signal transduction https://doi.org/10.1002/sita.200600113. DOI 10.1002/sita.200600113
- Noyce RS et al. (2012) Nectin 4 is the epithelial cell receptor for measles virus. Trends Microbiol. PMID 22721863
- Avota E et al. (2004) Measles virus interacts with and alters signal transduction in T-cell lipid rafts. J Virol. PMID 15308747
- Servet-Delprat C et al. (2000) Consequences of Fas-mediated human dendritic cell apoptosis induced by measles virus. J Virol. PMID 10756053
- https://www.genome.jp/dbget-bin/www_bget?pathway+hsa05162. KEGG Pathway hsa05162